Equation: 2,3-bis-O-(phytanyl)-sn-glycerol 1-phosphate + 8 NADP(+) = 2,3-bis-O-(geranylgeranyl)-sn-glycerol 1-phosphate + 8 NADPH + 8 H(+)
Left side:
- 2,3-bis-O-(phytanyl)-sn-glycerol 1-phosphate [2,3-bis-O-phytanyl-sn-glycerol 1-phosphate(2−)]: CHEBI:73125; formula C43H87O6P, charge -2; SMILES CC(C)CCC[C@@H](C)CCC[C@@H](C)CCC[C@@H](C)CCOC[C@@H](COP(=O)([O-])[O-])OCC[C@H](C)CCC[C@H](C)CCC[C@H](C)CCCC(C)C
- 8 x NADP(+) [NADP(3−)]: CHEBI:58349; formula C21H25N7O17P3, charge -3; SMILES NC(=O)c1ccc[n+]([C@@H]2O[C@H](COP(=O)([O-])OP(=O)([O-])OC[C@H]3O[C@@H](n4cnc5c(N)ncnc54)[C@H](OP(=O)([O-])[O-])[C@@H]3O)[C@@H](O)[C@H]2O)c1
Right side:
- 2,3-bis-O-(geranylgeranyl)-sn-glycerol 1-phosphate [2,3-bis-O-(geranylgeranyl)-sn-glycerol 1-phosphate(2−)]: CHEBI:58837; formula C43H71O6P, charge -2; SMILES CC(C)=CCC/C(C)=C/CC/C(C)=C/CC/C(C)=C/COC[C@@H](COP(=O)([O-])[O-])OC/C=C(\C)CC/C=C(\C)CC/C=C(\C)CCC=C(C)C
- 8 x NADPH [NADPH(4−)]: CHEBI:57783; formula C21H26N7O17P3, charge -4; SMILES NC(=O)C1=CN([C@@H]2O[C@H](COP(=O)([O-])OP(=O)([O-])OC[C@H]3O[C@@H](n4cnc5c(N)ncnc54)[C@H](OP(=O)([O-])[O-])[C@@H]3O)[C@@H](O)[C@H]2O)C=CC1
- 8 x H(+) [hydron]: CHEBI:15378; formula H, charge 1; SMILES [H+]
Reaction SMILES (left to right): CC(C)CCC[C@@H](C)CCC[C@@H](C)CCC[C@@H](C)CCOC[C@@H](COP(=O)([O-])[O-])OCC[C@H](C)CCC[C@H](C)CCC[C@H](C)CCCC(C)C.NC(=O)C1=CC=C[N+]([C@@H]2O[C@H](COP(=O)([O-])OP(=O)([O-])OC[C@H]3O[C@@H](N4C=NC5=C4N=CN=C5N)[C@H](OP(=O)([O-])[O-])[C@@H]3O)[C@@H](O)[C@H]2O)=C1.NC(=O)C1=CC=C[N+]([C@@H]2O[C@H](COP(=O)([O-])OP(=O)([O-])OC[C@H]3O[C@@H](N4C=NC5=C4N=CN=C5N)[C@H](OP(=O)([O-])[O-])[C@@H]3O)[C@@H](O)[C@H]2O)=C1.NC(=O)C1=CC=C[N+]([C@@H]2O[C@H](COP(=O)([O-])OP(=O)([O-])OC[C@H]3O[C@@H](N4C=NC5=C4N=CN=C5N)[C@H](OP(=O)([O-])[O-])[C@@H]3O)[C@@H](O)[C@H]2O)=C1.NC(=O)C1=CC=C[N+]([C@@H]2O[C@H](COP(=O)([O-])OP(=O)([O-])OC[C@H]3O[C@@H](N4C=NC5=C4N=CN=C5N)[C@H](OP(=O)([O-])[O-])[C@@H]3O)[C@@H](O)[C@H]2O)=C1.NC(=O)C1=CC=C[N+]([C@@H]2O[C@H](COP(=O)([O-])OP(=O)([O-])OC[C@H]3O[C@@H](N4C=NC5=C4N=CN=C5N)[C@H](OP(=O)([O-])[O-])[C@@H]3O)[C@@H](O)[C@H]2O)=C1.NC(=O)C1=CC=C[N+]([C@@H]2O[C@H](COP(=O)([O-])OP(=O)([O-])OC[C@H]3O[C@@H](N4C=NC5=C4N=CN=C5N)[C@H](OP(=O)([O-])[O-])[C@@H]3O)[C@@H](O)[C@H]2O)=C1.NC(=O)C1=CC=C[N+]([C@@H]2O[C@H](COP(=O)([O-])OP(=O)([O-])OC[C@H]3O[C@@H](N4C=NC5=C4N=CN=C5N)[C@H](OP(=O)([O-])[O-])[C@@H]3O)[C@@H](O)[C@H]2O)=C1.NC(=O)C1=CC=C[N+]([C@@H]2O[C@H](COP(=O)([O-])OP(=O)([O-])OC[C@H]3O[C@@H](N4C=NC5=C4N=CN=C5N)[C@H](OP(=O)([O-])[O-])[C@@H]3O)[C@@H](O)[C@H]2O)=C1>>CC(C)=CCC/C(C)=C/CC/C(C)=C/CC/C(C)=C/COC[C@@H](COP(=O)([O-])[O-])OC/C=C(\C)CC/C=C(\C)CC/C=C(\C)CCC=C(C)C.NC(=O)C1=CN([C@@H]2O[C@H](COP(=O)([O-])OP(=O)([O-])OC[C@H]3O[C@@H](N4C=NC5=C4N=CN=C5N)[C@H](OP(=O)([O-])[O-])[C@@H]3O)[C@@H](O)[C@H]2O)C=CC1.NC(=O)C1=CN([C@@H]2O[C@H](COP(=O)([O-])OP(=O)([O-])OC[C@H]3O[C@@H](N4C=NC5=C4N=CN=C5N)[C@H](OP(=O)([O-])[O-])[C@@H]3O)[C@@H](O)[C@H]2O)C=CC1.NC(=O)C1=CN([C@@H]2O[C@H](COP(=O)([O-])OP(=O)([O-])OC[C@H]3O[C@@H](N4C=NC5=C4N=CN=C5N)[C@H](OP(=O)([O-])[O-])[C@@H]3O)[C@@H](O)[C@H]2O)C=CC1.NC(=O)C1=CN([C@@H]2O[C@H](COP(=O)([O-])OP(=O)([O-])OC[C@H]3O[C@@H](N4C=NC5=C4N=CN=C5N)[C@H](OP(=O)([O-])[O-])[C@@H]3O)[C@@H](O)[C@H]2O)C=CC1.NC(=O)C1=CN([C@@H]2O[C@H](COP(=O)([O-])OP(=O)([O-])OC[C@H]3O[C@@H](N4C=NC5=C4N=CN=C5N)[C@H](OP(=O)([O-])[O-])[C@@H]3O)[C@@H](O)[C@H]2O)C=CC1.NC(=O)C1=CN([C@@H]2O[C@H](COP(=O)([O-])OP(=O)([O-])OC[C@H]3O[C@@H](N4C=NC5=C4N=CN=C5N)[C@H](OP(=O)([O-])[O-])[C@@H]3O)[C@@H](O)[C@H]2O)C=CC1.NC(=O)C1=CN([C@@H]2O[C@H](COP(=O)([O-])OP(=O)([O-])OC[C@H]3O[C@@H](N4C=NC5=C4N=CN=C5N)[C@H](OP(=O)([O-])[O-])[C@@H]3O)[C@@H](O)[C@H]2O)C=CC1.NC(=O)C1=CN([C@@H]2O[C@H](COP(=O)([O-])OP(=O)([O-])OC[C@H]3O[C@@H](N4C=NC5=C4N=CN=C5N)[C@H](OP(=O)([O-])[O-])[C@@H]3O)[C@@H](O)[C@H]2O)C=CC1.[H+].[H+].[H+].[H+].[H+].[H+].[H+].[H+]
Status: approved, chemically balanced.
Specific form of: 2,3-bis-O-(phytanyl)-sn-glycerol 1-phosphate + 8 A = 2,3-bis-O-(geranylgeranyl)-sn-glycerol 1-phosphate + 8 AH2 (RHEA:64368)

Enzymes curated in Swiss-Prot (3 proteins, 3 organisms):
- Thermoplasma acidophilum (strain ATCC 25905 / DSM 1728 / JCM 9062 / NBRC 15155 / AMRC-C165): Ta0516 (Q9HKS9; physiological direction right-to-left; experimental; PMID:16788058)
- Picrophilus torridus (strain ATCC 700027 / DSM 9790 / JCM 10055 / NBRC 100828 / KAW 2/3): PTO0896 (Q6L0M1; physiological direction right-to-left; by sequence model)
- Thermoplasma volcanium (strain ATCC 51530 / DSM 4299 / JCM 9571 / NBRC 15438 / GSS1): TV1023 (Q979Y7; physiological direction right-to-left; by sequence model)

Literature: PMID:20869368, PMID:16788058

Enzyme classification: EC 1.3.1.101, 2,3-bis-O-geranylgeranyl-sn-glycerol 1-phosphate reductase [NAD(P)H]
Cross-references: MetaCyc RXN-14398; KEGG R10326
Rhea entry RHEA:36035.
